# crisaborole
Type: synthetic organic, approved drug

Targets:
phosphodiesterase 1A [PDE1A] (inhibitor, inhibition; pIC50 5.2; human; PMID 19303290)
phosphodiesterase 4B [PDE4B] (inhibitor, inhibition; human; PMID 19303290)
phosphodiesterase 7A [PDE7A] (inhibitor, inhibition; pIC50 6.1; human; PMID 19303290)